Regulated entity: PKMYT1
Type: protein
Organism: Homo sapiens
Identifier: Q99640
Protein name: Membrane-associated tyrosine- and threonine-specific cdc2-inhibitory kinase

Curated causal relations that act on it:
1. MAPK8 (Mitogen-activated protein kinase 8) up-regulates PKMYT1 by phosphorylation.
  Evidence (PMID 19204086; Homo sapiens, skin cancer cell; The results showed that residues 140 to 205 of JNK1 have the ability to interact with Myt1.): A kinase assay using gst-myt1 revealed that active jnk1 or jnk3, but not jnk2, phosphorylated myt1 in vitro.
2. CDK1 (Cyclin-dependent kinase 1) down-regulates the activity of PKMYT1 by phosphorylation.
  Evidence (PMID 21325631; Homo sapiens): Active Cdk1 phosphorylates and inhibits Wee1 and Myt1 kinases and phosphorylates and activates the Cdc25 phosphatases.
3. PLK1 (Serine/threonine-protein kinase PLK1) down-regulates the activity of PKMYT1 by phosphorylation at Ser426 (CSLLLDSsLSSNWDD), Thr495 (LLSLFEDtLDPT).
  Evidence (PMID 12738781; in vitro): Here, we have shown that Plk1 is responsible for part of the phosphorylation of Myt1 during M phase. The kinase activity of human Myt1 is reported to be decreased during M phase, and the decreased activity correlates with hyperphosphorylated forms of Myt1 (35, 37). We then tested the ability of these mutant forms of Myt1 (GST fusion proteins), to serve as a substrate for Plk1 in vitro. Quantification of the result (Fig. 5C) showed that Ser-426 is the major phosphorylation site by Plk1 in vitro and Thr-495 the second major site.
4. PLK1 (Serine/threonine-protein kinase PLK1) acts, with unknown effect, on PKMYT1 by phosphorylation at Ser426 (CSLLLDSsLSSNWDD), Thr495 (LLSLFEDtLDPT).
  Evidence (PMID 12738781; Homo sapiens, HeLa cell): These results suggest that Ser-426 is a major phosphorylation site by Plk1, and Thr-495 is a second major site.